HX 600
organism not stated, Comparative Toxicogenomics Database, MeSH C104181

HX 600 binds to protein:
- RARB (PMID 9144408)

Interactions in context:
- HX 600 affects the reaction [Tretinoin binds to and results in increased activity of RARA protein] (PMID 9144408)
- HX 600 promotes the reaction [[Tretinoin binds to and results in increased activity of RARA protein] which results in increased expression of TNFRSF10B mRNA] (PMID 9144408)
- HX 600 affects the reaction [Tretinoin binds to and results in increased activity of RARB protein] (PMID 9144408)
- HX 600 promotes the reaction [[Tretinoin binds to and results in increased activity of RARB protein] which results in increased expression of TNFRSF10B mRNA] (PMID 9144408)
- HX 600 affects the reaction [Tretinoin binds to and results in increased activity of RARG protein] (PMID 9144408)
- HX 600 binds to and results in increased activity of RXRA protein (PMID 9144408)
- HX 600 binds to and results in increased activity of RXRB protein (PMID 9144408)
- HX 600 binds to and results in increased activity of RXRG protein (PMID 9144408)
